Molecular mechanisms of classical and nonclassical NFKB pathways in sepsis pathogenesis
Decoding Sepsis: Unraveling Key Signaling Pathways for Targeted Therapies. Lingxuan Tang, et al. Research (Wash D C). 2025 Oct 01;8(NA). PMC12484860, F1

Molecular mechanisms of classical and nonclassical NF-κB pathways in sepsis pathogenesis. Sepsis is a life-threatening SIRS triggered by infection, often leading to MOF. The NF-κB signaling pathway is involved in this pathological process. Within the classical NF-κB pathway, sepsis-inducing agents, such as LPS, initiate a downstream signaling cascade through the activation of TLRs, culminating in the activation and nuclear translocation of NF-κB. Activated NF-κB enhances the transcription of inflammatory cytokines such as TNF-α and IL-1β, worsening systemic inflammation. NF-κB also regulates apoptosis and immune cell activation, crucial in sepsis development. The nonclassical NF-κB pathway involves unique activation mechanisms in specific cell types or stimuli, using different kinases, cofactors, and NF-κB subunit combinations. (By Figdraw.)

Candidate Homo sapiens genes, from OCR of the figure and alias matching: RELB, LTA, RELA, MMP9, MMP2, PIGF, ENG, MMD, SP1
